2-methyl-3-sulfanylbutan-1-ol (cpd34337) in ModelSEED biochemistry

formula C5H12OS, charge 0, mass 120.209; SMILES CC(S)C(C)CO; InChIKey RFMHFOPFUZZBAD-UHFFFAOYSA-N

Synonyms: 2-methyl-3-mercapto-1-butanol; 3-mercapto-2-methyl-1-butanol

MetaCyc CPD-21110; ChEBI 156147

Formed in:
- H2O + S-(4-hydroxy-3-methylbutan-2-yl)-L-cysteine <=> NH3 + Pyruvate + 2-methyl-3-sulfanylbutan-1-ol (rxn45033)
- S-(4-hydroxy-3-methylbutan-2-yl)-L-cysteine <=> Dehydroalanine + 2-methyl-3-sulfanylbutan-1-ol (rxn46721)